A drug

## Properties
  Component: Estrone sodium sulfate, Sodium equilin sulfate, Sodium dihydroequilin sulfate, Sodium estradiol sulfate, Sodium dihydroequilenin sulfate, Sodium dehydroestrone sulfate

## Efficacy
  Replenisher (estrogen), Estrogen receptor agonist

## Metabolism
  Enzyme: CYP3A4

## Interactions
  Transporter inhibition: ABCB11

## Class
  Endocrine and hormonal agent
  DG01986  Estrogen
  DG01584  Estrogen receptor agonist
  Metabolizing enzyme substrate
  DG01633  CYP3A/CYP3A4 substrate
  DG02913  CYP3A4 substrate
  Transporter inhibitor
  DG02882  ABCB11 inhibitor

This drug is Synthetic conjugated estrogens, B (USAN).
KEGG drug D05987
Also called: Enjuvia (TN)

## Classification
  Anatomical Therapeutic Chemical (ATC) classification > G GENITO URINARY SYSTEM AND SEX HORMONES > G03 SEX HORMONES AND MODULATORS OF THE GENITAL SYSTEM > G03C ESTROGENS > G03CA Natural and semisynthetic estrogens, plain > G03CA57 Conjugated estrogens
  Drug metabolizing enzymes and transporters [br08309.html] > Drug metabolizing enzymes
  Drug metabolizing enzymes and transporters [br08309.html] > Drug transporters

## Comment
  Plant origin
  Treatment of menopausal symptom
  ATC code: G03CA57
  Chemical structure group: DG00465
  Product (DG00465): D04070<JP/US>

## Cross-references
  PubChem: 47207645
  DrugBank: DB00286
